Pathway figure: Berberine Improves Glucose Metabolism in Diabetic Rats by Inhibition of Hepatic Gluconeogenesis
Paper: Berberine Improves Glucose Metabolism in Diabetic Rats by Inhibition of Hepatic Gluconeogenesis. Xuan Xia, et al. PLoS One. 2011;6(2):e16556. PMC3033390, F7
Possible Homo sapiens genes, matched automatically to the figure's text: SREBF1, PCK2, FAS, MLXIPL

Caption: BBR inhibits mitochondria function and decrease intracellular ATP. This leads to a reduction in gluconeogenic and lipogenic transcription factors (FoxO1, SREBP1, and ChREBP). As a result, expression of gluconeogenic genes (PEPCK and G6Pase) and lipogenic gene (FAS) are decreased. These molecular changes represent a signaling pathway for improvement of fasting glucose and liver steatosis in the BBR-treated diabetic rats.
